Sofpironium bromide (JAN/USAN/INN)
KEGG drug D10989
Also called: Ecclock (TN); Sofdra (TN)

[Properties]
Formula: C22H32NO5. Br
Exact mass: 469.1464
Mol weight: 470.40

[Efficacy]
Anhidrotic

[Targets]
CHRM3

[Pathways of the targets]
Neuroactive ligand-receptor interaction (hsa04080)
Cholinergic synapse (hsa04725)

[Metabolism]
Enzyme: CYP2D6, CYP3A4

[Class]
Neuropsychiatric agent
DG01491  Muscarinic cholinergic receptor antagonist
Metabolizing enzyme substrate
DG01644  CYP2D6 substrate
DG01633  CYP3A/CYP3A4 substrate
DG02913  CYP3A4 substrate

[Classification]
Anatomical Therapeutic Chemical (ATC) classification > D DERMATOLOGICALS > D11 OTHER DERMATOLOGICAL PREPARATIONS > D11A OTHER DERMATOLOGICAL PREPARATIONS > D11AA Antihidrotics > D11AA02 Sofpironium bromide
USP drug classification > Dermatological Agents > Dermatological Agents, Other > Dermatological Agents, Miscellaneous > Sofpironium
Therapeutic category of drugs in Japan > 1  Agents affecting nervous system and sensory organs > 12  Agents affecting peripheral nervous system > 125  Diaphoretics, anhidrotics > 1259  Others
Drug groups > Neuropsychiatric agent > DG01491  Muscarinic cholinergic receptor antagonist
Drug groups > Metabolizing enzyme substrate > DG01644  CYP2D6 substrate
Drug groups > Metabolizing enzyme substrate > DG01633  CYP3A/CYP3A4 substrate > DG02913  CYP3A4 substrate
Target-based classification of drugs > G Protein-coupled receptors > Rhodopsin family > Acetylcholine (muscarinic) > CHRM3
New drug approvals in the USA [br08319.html] > New molecular entities and new therapeutic biological products
New drug approvals in Japan [br08318.html] > Drugs with new active ingredients
New drug approvals in the USA, Europe and Japan [br08328.html] > Approval dates by FDA, EMA and PMDA
Drug metabolizing enzymes and transporters [br08309.html] > Drug metabolizing enzymes

[Comment]
Quaternary ammonium compound
Topical treatment of hyperhidrosis
Therapeutic category: 1259
ATC code: D11AA02
Product: D10989<JP/US>

[Cross-references]
CAS: 1628106-94-4
PubChem: 342581830
